Automatic matches of the figure's words to Homo sapiens gene names (unchecked): FAS

Caption: Early leaf infection (1–4 ) induces the expression of Z. tritici genes involved in the β-oxidation of lipids and fatty acids and up-regulation of the glyoxylate pathway. Red coloring indicates up-regulation, and no shading represents no significant change relative to the expression levels in culture (adjusted P < 0.05). FA, Fatty acids; PM, plasma membrane.
Paper: Transcriptome and Metabolite Profiling of the Infection Cycle of Zymoseptoria tritici on Wheat Reveals a Biphasic Interaction with Plant Immunity Involving Differential Pathogen Chromosomal Contributions and a Variation on the Hemibiotrophic Lifestyle Definition. Jason J. Rudd, et al. Plant Physiol. 2015 Mar;167(3):1158-1185. PMC4348787, F5
Pathway figure: Early leaf infection (1–4 ) induces the expression of Z
